VPS33A: pathway-derived functional interactions
Reactome functional interaction network. Organism: Homo sapiens.

- VPS33A is functionally linked, without direction, to [same complex] VPS11, VPS16, VPS18, VPS33B, VPS39, VPS41, VPS45.